Canonical Wnt signaling ()
The R-spondin/Lgr5/Rnf43 module: regulator of Wnt signal strength. Wim de Lau, et al. Genes Dev. 2014 Feb 15;28(4):305-316. PMC3937510, F2

Canonical Wnt signaling (). In cells devoid of a Wnt signal, free cytoplasmic β-catenin is actively targeted for degradation. This is accomplished by two scaffolding proteins (Apc and Axin) that bind β-catenin. They reside in the so-called destruction complex. Two kinases (CkI and Gsk3β) present in the same destruction complex sequentially phosphorylate a set of highly conserved Ser and Thr residues of β-catenin. Phospho-modified β-catenin becomes a substrate of the ubiquitin E3 ligase β-Trcp and is subsequently degraded in proteasomes. In the absence of Wnt signaling, Groucho proteins determine the nuclear DNA-binding proteins of the Tcf/Lef family to act as transcriptional repressors of Wnt target genes. Secreted Wnt proteins (19 family members) can induce signaling by interacting with Wnt receptor complexes consisting of a member of the Frizzled family (10 members) and the low-density lipid receptor family members Lrp5 or Lrp6. Wnt binding inactivates the destruction complex. As a direct consequence, β-catenin accumulates in the cytoplasm and nucleus and binds to members of the Tcf/Lef family, converting these into transcriptional activators. The Wnt signaling pathway is regulated extensively at the receptor–ligand level (). Secreted Frizzled-related proteins (Sfrp and Frzb) and Wnt inhibitory factor (WIF) can bind Wnt directly to prevent activation of receptors. Other Wnt antagonists, DKK1 and Wise, inhibit by binding to the LRP coreceptor. Recently discovered additional stem cell-specific regulators of canonical Wnt signaling (including Lgr4–6; the R-spondins; Rnf43; and its paralog, Znrf3) are the subject of this review.

Possible Homo sapiens genes, matched automatically to the figure's text: FRZB, DKK1, LRP5, LRP6, APC
